Cand2: innate immunity interactions
Curated in InnateDB. Organism: Mus musculus.

Eed physically associates with Cand2 (physical association). coimmunoprecipitation, stem cell, embryo, PMID 24457600